MNXR166852: reaction in the MetaNetX namespace

Reaction: a 1,2-diacyl-sn-glycerol + a fatty acid = a triacyl-sn-glycerol + H2O
Not balanced or not checked.
Compounds:
- a 1,2-diacyl-sn-glycerol (MNXM1108364; chebi:17815), C5H6O5*2, charge 0, SMILES [*]C(=O)OC[C@H](CO)OC([*])=O
- a fatty acid (MNXM1371144; chebi:28868), CO2*, charge -1, SMILES [*]C(=O)[O-]
- a triacyl-sn-glycerol (MNXM732993; chebi:64615), C6H5O6*3, charge 0, SMILES [*]C(=O)OCC(COC([*])=O)OC([*])=O
- H2O (WATER; mnx:WATER), H2O, charge 0, SMILES [H]O[H]

The same reaction in each source database:
- Rhea 33271: a triacyl-sn-glycerol + H2O = a 1,2-diacyl-sn-glycerol + a fatty acid + H(+)
